Dnal1 (MGI:MGI:1921462)
GO-CAM causal activity model. Organism: Mus musculus.

Other statements:
- Dnal1 (part of outer dynein arm) [sequence alignment: PMID 15845866]